# ROMERO_SOM4_UP

Organism: Arabidopsis thaliana
Source: PlantGSEA

SOM4-up (TableS4 PubmedID:18545680)

Genes (232):
ABCF3, ABCG22, ABF4, ACX2, AFB5, ALDH7B4, APG8A, APM1, APP1, ARIA, ARP8, ASP3, AT1G06640, AT1G08230, AT1G09620, AT1G12390, AT1G13810, AT1G14340, AT1G15250, AT1G15350, AT1G15400, AT1G16040, AT1G16810, AT1G20280, AT1G21780,
AT1G23780, AT1G32650, AT1G35780, AT1G36060, AT1G49470, AT1G49590, AT1G56220, AT1G60730, AT1G61200, AT1G64490, AT1G65280, AT1G68070, AT1G71140, AT1G73180, AT1G73650, AT1G73820, AT1G73950, AT1G77480, AT1G78930, AT1G79190, AT1G80000, AT1G80130, AT1G80930, AT2G01060, AT2G01100,
AT2G01440, AT2G01540, AT2G07000, AT2G13840, AT2G18750, AT2G19870, AT2G21180, AT2G21210, AT2G22690, AT2G23070, AT2G30530, AT2G34750, AT2G36835, AT2G39400, AT2G45620, AT2G46550, AT3G01740, AT3G02220, AT3G03880, AT3G04780, AT3G05937, AT3G07760, AT3G10320, AT3G10770, AT3G11830,
AT3G12590, AT3G15290, AT3G16190, AT3G16740, AT3G24120, AT3G26080, AT3G32980, AT3G49790, AT3G51000, AT3G51730, AT3G51870, AT3G53630, AT3G53970, AT3G54760, AT3G54830, AT3G58180, AT3G62650, AT4G01410, AT4G02860, AT4G06599, AT4G09760, AT4G13530, AT4G14160, AT4G19390, AT4G19410,
AT4G25300, AT4G25690, AT4G28200, AT4G29110, AT4G32340, AT4G34450, AT4G37520, AT4G39140, AT4G40050, AT5G06360, AT5G06450, AT5G07950, AT5G08750, AT5G10070, AT5G10710, AT5G11090, AT5G14940, AT5G16680, AT5G16880, AT5G17440, AT5G18640, AT5G23340, AT5G23870, AT5G25280, AT5G38895,
AT5G39590, AT5G40690, AT5G41350, AT5G47180, AT5G47690, AT5G52660, AT5G52820, AT5G57650, AT5G58370, AT5G58575, AT5G59950, AT5G64270, AT5G64430, ATG8B, ATG8C, ATRBP45C, AXS1, BAM4, BLH1, BPC4, C/VIF1, CAN, CBP20, CRF7, CRR6,
CYP71A21, CYP72A10, CYP72A15, CYP89A9, CYSA, DCP2, DCP5, DEG9, DELTA-OAT, DL1, DSS1(I), EMB1968, EMB2777, EMB975, ERF1-1, ERF1-3, FAB1A, FER1, FIP1, GRF8, GT-1, HB-1, HGO, HPT1, HVA22K,
IBH1, IBR10, ILP1, IVD, LARP1a, LpxC3, LTP5, MBD02, MEMB11, MES16, MGL, ML5, MOS1, NAC019, NAC3, NIT3, NYC1, ORG4, ORP2A, OXS3, P5CR, PDX2, PI4K GAMMA 7, PLPB, PME31,
RBP45A, RBP45B, RD2, RGLG2, RING, RPS14, RS2Z33, RS41, SAC3C, SCL3, SEF, SFR2, SHM3, SQE6, STRS1, TET3, TGA1, THA1, THA2, TOM2A, TRFL6, UBC12, UBQ13, UBQ4, UGT84A3,
UGT85A4, UMAMIT28, VAMP724, WHY3, WRKY26, WRKY4, XYL4

Collection: Literature
